Cytochrome C as a potential clinical marker for diagnosis and treatment of glioma
Cytochrome C as a potential clinical marker for diagnosis and treatment of glioma. Rashmi Rana, et al. Front Oncol. 2022;12:960787. PMC9513483, F6

The figure depicts the action mechanism of anti-cancer drugs which regulate directly or indirectly Cyto C expression. The data were obtained from the PubChem database and a pathway was analyzed using KEGG pathway analysis. (A) Describes the inhibition of Cyto C expression in cancer conditions (B) Activation of Cyto C by anti-cancer drugs.
